butylbenzyl phthalate
Oryziinae, Comparative Toxicogenomics Database, MeSH C027561

Butylbenzyl phthalate binds to protein:
- ESR1, ESR2 (PMID 19913605)
